Eph receptor A1
KEGG ortholog K05102
Symbol: EPHA1, EPH
EC: 2.7.10.1

Pathways
- Axon guidance (map04360)

Functional classification
- KEGG Orthology (KO) > Brite Hierarchies > Protein families: metabolism > Protein kinases
- Enzymes > 2. Transferases > 2.7  Transferring phosphorus-containing groups > 2.7.10  Protein-tyrosine kinases > 2.7.10.1  receptor protein-tyrosine kinase
- Protein kinases > Receptor tyrosine kinases (RTK) > EPH family [OT]

Genes in model organisms
- Homo sapiens (human): EPHA1
- Mus musculus (house mouse): Epha1
- Rattus norvegicus (rat): Epha1

Cross-references
- GO: 0005003

References
- Hirai H et al. A novel putative tyrosine kinase receptor encoded by the eph gene. Science 238:1717-20 (1987) PMID:2825356
- Pitulescu ME and Adams RH. Eph/ephrin molecules--a hub for signaling and endocytosis. Genes Dev 24:2480-92 (2010) doi:10.1101/gad.1973910
